Compound: Thiotropocin
KEGG compound C12105

## Properties
- Formula: C8H4O3S2
- Exact mass: 211.9602
- Mol weight: 212.25

## Cross-references
- CAS: 89550-93-6
- PubChem: 14252
- ChEBI: 29694
- KNApSAcK: C00000333
- NIKKAJI: J203.828E
